Organism: Mus musculus
Source: CORUM 5.0

Subunits:
- Dag1
- Iqsec1

Complex: BRAG2a-beta-dystroglycan complex